# PyrR regulon

Organism: Streptococcus uberis 0140J
Source: RegPrecise 3
Regulator type: RNA regulatory element
Size: 8 genes in 3 operons
Method: comparative genomics reconstruction; positions are relative to the first gene's start codon

Regulated operons:
- pyrF-pyrE. Element: AAATACCTTTAAACA... at -153 (score 55.7). Genes: pyrF (SUB1025): Orotidine 5'-phosphate decarboxylase (EC 4.1.1.23); pyrE (SUB1024): Orotate phosphoribosyltransferase (EC 2.4.2.10).
- pyrR-pyrP-pyrB-carA-carB. Element: ATTCCTTTAAAACGG... at -138 (score 69.2). Genes: pyrR (SUB0731): Uracil phosphoribosyltransferase (EC 2.4.2.9) / Pyrimidine operon regulatory protein PyrR; pyrP (SUB0732): Xanthine/uracil permease; pyrB (SUB0733): Aspartate carbamoyltransferase (EC 2.1.3.2); carA (SUB0734): Carbamoyl-phosphate synthase small chain (EC 6.3.5.5); carB (SUB0735): Carbamoyl-phosphate synthase large chain (EC 6.3.5.5).
- SAG2058. Element: ATACTGCTTTAAACC... at -177 (score 45.3). Genes: SAG2058 (SUB1164): Predicted pyrimidine transporter, MFS superfamily.

Biological process: Pyrimidine metabolism
Effector: PyrR
Regulator family: RF00515
Regulog: PyrR - Streptococcaceae
